Heptaminol
organism not stated, Comparative Toxicogenomics Database, MeSH D006535

Heptaminol binds to protein:
- CDK1 (PMID 32598336)
